# N-acetylmuramoyl-L-alanine amidase AmiC (amiC, PA3364)

Organism: Pseudomonas aeruginosa PAO1
Location: Secreted (Potential)
General function: Involved in N-acetylmuramoyl-L-alanine amidase activity
Specific function: Cell-wall hydrolase probably involved in cell-wall hydrolysis, septation or recycling

## Pathways
Cationic antimicrobial peptide (CAMP) resistance (pae01503)

## Metabolites
L-Alanine; L-alanine-D-glutamate-meso-2,6-diaminoheptanedioate; L-Alanine-D-glutamate-meso-2,6-diaminoheptanedioate-D-alanine; N-Acetyl-D-glucosamine(anhydrous)N-Acetylmuramic acid; N-Acetyl-D-glucosamine(anhydrous)N-Acetylmuramyl-tetrapeptide; N-Acetyl-D-glucosamine(anhydrous)N-Acetylmuramyl-tripeptide; N-Acetyl-D-muramoate; N-Acetylmuramoyl-Ala; Water

## Gene Ontology
Function: catalytic activity; hydrolase activity; hydrolase activity, acting on carbon-nitrogen (but not peptide) bonds; hydrolase activity, acting on carbon-nitrogen (but not peptide) bonds, in linear amides; N-acetylmuramoyl-L-alanine amidase activity
Process: aminoglycan metabolic process; carbohydrate metabolic process; glycosaminoglycan metabolic process; metabolic process; peptidoglycan catabolic process; peptidoglycan metabolic process; polysaccharide metabolic process; primary metabolic process